APC5 (SGD:S000005775)
Organism: Saccharomyces cerevisiae S288C
Type: Gene Ontology causal activity model

Annotated activities:
- APC5 acts in chromatin organization [mutant phenotype: PMID 12399376]
- APC5 acts in anaphase-promoting complex-dependent catabolic process [mutant phenotype: PMID 16481473]
- APC5 acts in protein ubiquitination [mutant phenotype: PMID 16481473]
Other statements:
- APC5 (contributes to ubiquitin protein ligase activity) [direct assay: PMID 16481473]
- APC5 (located in nucleus) [high throughput direct assay: PMID 22842922]
- APC5 (part of anaphase-promoting complex) [direct assay: PMID 9469814]